Regulon: AcnR regulon
Organism: Mycobacterium flavescens PYR-GCK
Source: RegPrecise 3
Regulator type: Transcription factor
Size: 3 genes in 2 operons
Method: comparative genomics reconstruction; positions are relative to the first gene's start codon
Biological process: Tricarboxylic acid cycle
Effector: Citrate
Regulator family: TetR
Regulator locus tag: Mflv_3666
Regulog: AcnR - Mycobacteriaceae

Regulated operons:
Operon aceA
  Site: CAGTACGGGCGTACTG at -266 (score 5.3)
  aceA (Mflv_0107): Isocitrate lyase (EC 4.1.3.1)
Operon acnA-acnR
  Site: CAGGACAAGCGTACTG at -77 (score 5.8)
  acnA (Mflv_3665): Aconitate hydratase (EC 4.2.1.3)
  acnR (Mflv_3666): Aconitase gene transcriptional regulator AcnR, TetR family
